Ortholog: long-chain alkane monooxygenase
KEGG ortholog K20938
Symbol: ladA
EC: 1.14.14.28

Functional classification
  KEGG Orthology (KO) > Not Included in Pathway or Brite > Unclassified: metabolism > Enzymes with EC numbers
  Enzymes > 1. Oxidoreductases > 1.14  Acting on paired donors, with incorporation or reduction of molecular oxygen > 1.14.14  With reduced flavin or flavoprotein as one donor, and incorporation of one atom of oxygen into the other donor > 1.14.14.28  long-chain alkane monooxygenase

Genes in model organisms
  Pseudomonas aeruginosa PAO1: PA2326, PA2348

Cross-references
  COG: COG2141

References
  Feng L et al. Genome and proteome of long-chain alkane degrading Geobacillus thermodenitrificans NG80-2 isolated from a deep-subsurface oil reservoir. Proc Natl Acad Sci U S A 104:5602-7 (2007) doi:10.1073/pnas.0609650104
  Li L et al. Crystal structure of long-chain alkane monooxygenase (LadA) in complex with coenzyme FMN: unveiling the long-chain alkane hydroxylase. J Mol Biol 376:453-65 (2008) doi:10.1016/j.jmb.2007.11.069
